# mmu-miR-669m-3p

Organism: Mus musculus
Source: miRTarBase
Content: experimentally tested microRNA to target interactions; genes are those of the organism named

Weak evidence from HITS-CLIP, PMID 19536157 (1):
Adgra1

Weak evidence from HITS-CLIP, PMID 21258322 (9):
Dph6, Fbxl14, Ift56, Mkrn2os, Padi2, Paxbp1, Ptpn2, Tacr2, Unc5c

Weak evidence from HITS-CLIP, PMID 23142080 (6):
Arid2, Ehf, Evi2b, Kcnc2, Myt1l, Rbm47

Weak evidence from HITS-CLIP, PMID 23597149 (5):
Stxbp6 Pcdh15 Chek1 Tbc1d13 Ly96

Weak evidence from HITS-CLIP, PMID 25083871 (116):
- 1110059G10Rik (RIKEN cDNA 1110059G10 gene)
- A130010J15Rik (RIKEN cDNA A130010J15 gene)
- A630001G21Rik (RIKEN cDNA A630001G21 gene)
- Ado (2-aminoethanethiol dioxygenase)
- AI429214 (expressed sequence AI429214)
- Akap7 (A kinase anchor protein 7)
- Alg6 (ALG6 alpha-1,3-glucosyltransferase)
- Arhgef33 (Rho guanine nucleotide exchange factor 33)
- Arl15 (ADP-ribosylation factor-like 15)
- Arl8a (ADP-ribosylation factor-like 8A)
- Ash1l (ASH1 like histone lysine methyltransferase)
- Atf7 (activating transcription factor 7)
- Atp8b1 (ATPase, class I, type 8B, member 1)
- Ca5b (carbonic anhydrase 5B)
- Camsap2 (calmodulin regulated spectrin-associated protein family, member 2)
- Ccdc138 (coiled-coil domain containing 138)
- Ccdc169 (coiled-coil domain containing 169)
- Ccna2 (cyclin A2)
- Ccpg1 (cell cycle progression 1)
- Cd28 (CD28 antigen)
- Chic1 (cysteine-rich hydrophobic domain 1)
- Csrnp3 (cysteine-serine-rich nuclear protein 3)
- Cxcl5 (C-X-C motif chemokine ligand 5)
- Cysltr1 (cysteinyl leukotriene receptor 1)
- Dcdc2a (doublecortin domain containing 2a)
- Dennd4a (DENN domain containing 4A)
- Fbxl17 (F-box and leucine-rich repeat protein 17)
- Fbxo45 (F-box protein 45)
- Fech (ferrochelatase)
- Fzd3 (frizzled class receptor 3)
- Gabra2 (gamma-aminobutyric acid type A receptor subunit alpha 2)
- Gfod1 (glucose-fructose oxidoreductase domain containing 1)
- Glra2 (glycine receptor, alpha 2 subunit)
- Golt1a (golgi transport 1A)
- Gprasp3 (G protein-coupled receptor associated sorting protein family member 3)
- Gramd1c (GRAM domain containing 1C)
- Gstt3 (glutathione S-transferase, theta 3)
- Gtpbp2 (GTP binding protein 2)
- Hecw1 (HECT, C2 and WW domain containing E3 ubiquitin protein ligase 1)
- Iars2 (isoleucine-tRNA synthetase 2, mitochondrial)
- Igsf3 (immunoglobulin superfamily, member 3)
- Ints12 (integrator complex subunit 12)
- Loxl3 (lysyl oxidase-like 3)
- Lrrc71 (leucine rich repeat containing 71)
- Mapk1 (mitogen-activated protein kinase 1)
- Mbd4 (methyl-CpG binding domain protein 4)
- Mfsd2b (MFSD2 lysolipid transporter B, sphingolipid)
- Mindy2 (MINDY lysine 48 deubiquitinase 2)
- Mmp11 (matrix metallopeptidase 11)
- Mtf1 (metal response element binding transcription factor 1)
- Mttp (microsomal triglyceride transfer protein)
- Nceh1 (neutral cholesterol ester hydrolase 1)
- Nectin4 (nectin cell adhesion molecule 4)
- Neu4 (sialidase 4)
- Nfkbia (nuclear factor of kappa light polypeptide gene enhancer in B cells inhibitor, alpha)
- Nodal (nodal growth differentiation factor)
- Npr3 (natriuretic peptide receptor 3)
- Nrf1 (nuclear respiratory factor 1)
- Nxpe3 (neurexophilin and PC-esterase domain family, member 3)
- Ogdh (oxoglutarate (alpha-ketoglutarate) dehydrogenase (lipoamide))
- Pcnx4 (pecanex homolog 4)
- Pcsk5 (proprotein convertase subtilisin/kexin type 5)
- Pdf (peptide deformylase (mitochondrial))
- Pdxk (pyridoxal (pyridoxine, vitamin B6) kinase)
- Pias1 (protein inhibitor of activated STAT 1)
- Pira1 (paired-Ig-like receptor A1)
- Pira2 (paired-Ig-like receptor A2)
- Plag1 (pleiomorphic adenoma gene 1)
- Pofut1 (protein O-fucosyltransferase 1)
- Ppm1k (protein phosphatase 1K (PP2C domain containing))
- Prkca (protein kinase C, alpha)
- Prl5a1 (prolactin family 5, subfamily a, member 1)
- Ptprr (protein tyrosine phosphatase receptor type R)
- Rab3gap2 (RAB3 GTPase activating protein subunit 2)
- Rabgap1 (RAB GTPase activating protein 1)
- Rad51d (RAD51 paralog D)
- Rai1 (retinoic acid induced 1)
- Rasa2 (RAS p21 protein activator 2)
- Rasal2 (RAS protein activator like 2)
- Rassf5 (Ras association (RalGDS/AF-6) domain family member 5)
- Rbbp5 (retinoblastoma binding protein 5, histone lysine methyltransferase complex subunit)
- Rsad1 (radical S-adenosyl methionine domain containing 1)
- Scn2a (sodium channel, voltage-gated, type II, alpha)
- Serpinb10 (serine (or cysteine) peptidase inhibitor, clade B (ovalbumin), member 10)
- Slc22a15 (solute carrier family 22 (organic anion/cation transporter), member 15)
- Slc28a3 (solute carrier family 28 (sodium-coupled nucleoside transporter), member 3)
- Slc7a11 (solute carrier family 7 (cationic amino acid transporter, y+ system), member 11)
- Slc8a1 (solute carrier family 8 (sodium/calcium exchanger), member 1)
- Sort1 (sortilin 1)
- Spry1 (sprouty RTK signaling antagonist 1)
- Srgap3 (SLIT-ROBO Rho GTPase activating protein 3)
- Stard8 (StAR related lipid transfer domain containing 8)
- Stat1 (signal transducer and activator of transcription 1)
- Strbp (spermatid perinuclear RNA binding protein)
- Sycp2 (synaptonemal complex protein 2)
- Synj2bp (synaptojanin 2 binding protein)
- Tbc1d24 (TBC1 domain family, member 24)
- Tctn3 (tectonic family member 3)
- Tigd5 (tigger transposable element derived 5)
- Tmem200a (transmembrane protein 200A)
- Tmem236 (transmembrane protein 236)
- Trhr (thyrotropin releasing hormone receptor)
- Tsc22d3 (TSC22 domain family, member 3)
- Tspan12 (tetraspanin 12)
- Ttc7 (tetratricopeptide repeat domain 7)
- Twist2 (twist basic helix-loop-helix transcription factor 2)
- Txlnb (taxilin beta)
- Ubap2l (ubiquitin-associated protein 2-like)
- Uty (ubiquitously transcribed tetratricopeptide repeat containing, Y-linked)
- Wbp4 (WW domain binding protein 4)
- Wfdc12 (WAP four-disulfide core domain 12)
- Ybey (ybeY metallopeptidase)
- Ythdc2 (YTH domain containing 2)
- Zbtb39 (zinc finger and BTB domain containing 39)
- Zfp608 (zinc finger protein 608)
- Zfp874b (zinc finger protein 874b)
